Organism: Homo sapiens
Category: Metabolic

Summary
Metabolites of Dihydroergocornine are predicted with biotransformer.

Proteins
Cytochrome P450 3A4 (CYP3A4, P08684)

Compounds and other labels in the diagram
Liver

References
PMID 35536252

Pathway: Dihydroergocornine Predicted Metabolism Pathway new (PW176023)